(2R,3S)-gallocatechin:NADP+ 4-oxidoreductase
KEGG reaction R06533

Equation:
Leucodelphinidin + NADPH + H+ <=> (+)-Gallocatechin + NADP+ + H2O

Compounds:
- H2O (C00001, H2O)
- NADPH (C00005, C21H30N7O17P3)
- NADP+ (C00006, C21H29N7O17P3)
- H+ (C00080, H)
- Leucodelphinidin (C05909, C15H14O8)
- (+)-Gallocatechin (C12127, C15H14O7)

Substrate-product pairs:
- NADPH / NADP+ (RC00001)
- Leucodelphinidin / (+)-Gallocatechin (RC01552)

Pathways:
- Flavonoid biosynthesis (map00941)
- Biosynthesis of secondary metabolites (map01110)

Enzymes:
- leucoanthocyanidin reductase (EC 1.17.1.3)

Orthologs:
- leucoanthocyanidin reductase (LAR, K13081)

Comment:
- leucoanthocyanidin reductase
- possibly intermediate (quinone methide)
